Protein: TSPYL2 (TSPY like 2)
Species: Homo sapiens
Database: PhosphoSitePlus regulatory sites
Protein type: DNA replication; Transcription regulation
UniProt: Q9H2G4

Modified sites with a known effect (2):
- S20 phosphorylation: RRLSSSEsPQRDPPP | process: cell growth, altered | PMID 11395479
- T340 phosphorylation: GRLVSHStPIRWHRG | domain NAP | process: cell growth, altered | PMID 11395479
